Organism: Homo sapiens

Regulation collected from pathway and interaction resources:
ATM (Serine-protein kinase ATM) acts on [this gene product] [SPIKE; PMID 17525332]
GSK3B (Glycogen synthase kinase-3 beta) inhibits [this gene product] [HPRD, PhosphoPoint, PhosphoSite, SIGNOR, iPTMnet, phosphoELM; PMID 15005626]
ILK (Scaffold protein ILK) activates [this gene product] [PhosphoNetworks, PhosphoSite, SIGNOR, iPTMnet, phosphoELM; PMID 15299025]
AR (Androgen receptor) regulates transcription of [this gene product] [HTRIdb; PMID 20610535]
Phosphorylation at Ser43 by ILK [KEA, SIGNOR, phosphoELM; PMID 15299025]
Phosphorylation at Thr159 by GSK3B [KEA, phosphoELM; PMID 15005626]
Binding partners, no direction known: APLP1 [HPRD, SPIKE; PMID 16169070]; BTF3 [BioGRID, HINT, Lit-BM-17; PMID 10982809, 21203952, 20214399, 33961781, 35201867, 35271311]; CCDC90B [HPRD, SPIKE; PMID 16169070]; FADD [BioGRID, HPRD; PMID 24901053, 12684039]; FUNDC2 [HPRD, SPIKE; PMID 16169070]; IGSF21 [HPRD, SPIKE; PMID 16169070, 17145710]; JUN [HINT, HPRD, Lit-BM-17; PMID 25609649, 9488446]; LRIF1 [HPRD, SPIKE; PMID 16169070]; SRP54 [HINT, SPIKE; PMID 35201867, 16239928]; TBP [HPRD, SPIKE; PMID 8835540, 16713569]; ZHX1 [HPRD, SPIKE; PMID 16169070, 16713569]

Intercellular roles and location: intracellular

Target: NACA
Identifier: Q13765
Protein name: Nascent polypeptide-associated complex subunit alpha